Regulatory Effect of Sea-Buckthorn Procyanidins on Oxidative Injury HUVECs
Regulatory Effect of Sea-Buckthorn Procyanidins on Oxidative Injury HUVECs. Ximeng Lin, et al. Front Nutr. 2022;9:850076. PMC9152354, F4

Simplified p38MAPK/NF-κB signal pathway diagram.

Text mining of the figure suggests these Homo sapiens genes: OLR1, RELA, SYT1, GORASP1, WNK1, CD40, ARHGEF7, ASCC1, H3P40, LDHA, LDHB, LDHC, PGP, NFKB1, ICAM1, NOS3, ENO4, NOS2, ISYNA1
